Type: synthetic organic

Targets:
1. KNa1.1 [KCNT1] (channel blocker; pIC50 6.7; human; PMID 38782404)
2. KNa1.2 [KCNT2] (channel blocker; pIC50 5.9; human; PMID 38782404)

Ligand: CPK20